Reaction: Deamino-NAD+ + L-Malate <-> H+ + Oxaloacetate + Deamino-NADH (SABIO-RK)

Comamonas testosteroni: malate dehydrogenase (EC 1.1.1.37).
  - Deamino-NAD+ + L-Malate => Oxaloacetate + H+ + Deamino-NADH; rate law Michaelis-Menten; pH 8.8; concentration(Deamino-NAD+) 0 to 0.001 M, concentration(L-Malate) 0.01 M, Km(Deamino-NAD+) 0.00029 ± 1e-05 M